Electron transport complex subunit RsxB (rsxB, b1628, UniProt P77223)

Organism: Escherichia coli K-12 MG1655
EC: 7.-.-.-
General function: electron transport chain
Specific function: Part of a membrane complex involved in electron transport. Required to maintain the reduced state of SoxR.

Gene Ontology:
Function: 2 iron, 2 sulfur cluster binding; 4 iron, 4 sulfur cluster binding; cytoplasm; electron carrier activity; electron transport chain; metal ion binding; oxidoreductase activity; plasma membrane